sinomenine
Mus musculus, Comparative Toxicogenomics Database, MeSH C009271

Interactions in context:
- sinomenine inhibits the reaction [IFNG protein results in decreased expression of ARG1 mRNA] (PMID 37436133)
- sinomenine inhibits the reaction [IFNG protein results in increased expression of CCL2 mRNA] (PMID 37436133)
- sinomenine inhibits the reaction [IFNG protein results in decreased expression of IL10 mRNA] (PMID 37436133)
- sinomenine inhibits the reaction [IFNG protein results in decreased expression of IL10 protein] (PMID 37436133)
- sinomenine inhibits the reaction [IFNG protein results in decreased expression of TGFB1 mRNA] (PMID 37436133)
- sinomenine inhibits the reaction [IFNG protein results in decreased expression of TGFB1 protein] (PMID 37436133)
- sinomenine inhibits the reaction [IFNG protein results in increased expression of IL1B mRNA] (PMID 37436133)
- sinomenine inhibits the reaction [IFNG protein results in increased expression of IL1B protein] (PMID 37436133)
- sinomenine inhibits the reaction [IFNG protein results in increased expression of TNF mRNA] (PMID 37436133)
- sinomenine inhibits the reaction [IFNG protein results in increased expression of TNF protein] (PMID 37436133)
- sinomenine inhibits the reaction [Trinitrobenzenesulfonic Acid results in increased expression of IFNG mRNA] (PMID 24066068)
- sinomenine inhibits the reaction [Trinitrobenzenesulfonic Acid results in increased expression of IFNG protein] (PMID 24066068)
- sinomenine inhibits the reaction [Trinitrobenzenesulfonic Acid results in increased expression of MAF mRNA] (PMID 24066068)
- sinomenine inhibits the reaction [Trinitrobenzenesulfonic Acid results in increased expression of MAF protein] (PMID 24066068)
- sinomenine inhibits the reaction [Trinitrobenzenesulfonic Acid results in increased expression of MIR155 mRNA] (PMID 24066068)
- sinomenine inhibits the reaction [Trinitrobenzenesulfonic Acid results in increased activity of MPO protein] (PMID 24066068)
- sinomenine inhibits the reaction [Trinitrobenzenesulfonic Acid results in increased expression of TNF mRNA] (PMID 24066068)
- sinomenine inhibits the reaction [Trinitrobenzenesulfonic Acid results in increased expression of TNF protein] (PMID 24066068)

Effects on cell and tissue processes:
- sinomenine inhibits the reaction [TGFB1 protein results in increased cell chemotaxis], in RAW 264.7 Cells (PMID 37436133)
- sinomenine inhibits the reaction [Trinitrobenzenesulfonic Acid results in increased leukocyte migration], in Colon (PMID 24066068)
